lhb (ZFIN:ZDB-GENE-040806-2)
GO-CAM causal activity model. Organism: Danio rerio.

Annotated activities:
- lhb has hormone activity [direct assay: PMID 15728795]
- lhb acts causally upstream of or within female gonad development [genetic interaction: PMID 26452104]
- lhb acts causally upstream of or within ovulation [mutant phenotype: PMID 25396299]
- lhb acts causally upstream of or within oocyte maturation [mutant phenotype: PMID 25396299]
- lhb acts causally upstream of or within sex determination [genetic interaction: PMID 25396299]
- lhb acts causally upstream of or within spermatogenesis [genetic interaction: PMID 26452104]